Organism: Sinorhizobium meliloti 1021
Source: RegPrecise 3
Regulator type: Transcription factor
Regulation mode: repressor
Size: 4 genes in 1 operons
Method: comparative genomics reconstruction; positions are relative to the first gene's start codon

Regulated operons:
Operon sitA-sitB-sitC-sitD
  Site: GTTGCAAATGCTTCTCATT at -80 (score 5.4)
  sitA (SMc02509): Manganese ABC transporter, periplasmic-binding protein SitA
  sitB (SMc02508): Manganese ABC transporter, ATP-binding protein SitB
  sitC (SMc02507): Manganese ABC transporter, inner membrane permease protein SitC
  sitD (SMc02506): Manganese ABC transporter, inner membrane permease protein SitD

Regulon: Mur regulon
Biological process: Manganese homeostasis
Effector: Iron ion, (Fe2+)
Regulator family: FUR
Regulator locus tag: SMc02510
Regulog: Mur - Rhizobiales
